4-nitrosobiphenyl
Homo sapiens, Comparative Toxicogenomics Database, MeSH C072328

4-nitrosobiphenyl results in decreased activity of protein:
- NAT2 (PMID 19842618)
